Category: membrane (part 2 of 3)
Organism: Homo sapiens
Source: ComPPI, location

Members (9918):
FZD4, FZD5, FZD6, FZD7, FZD8, FZD9, G3BP1, G3V0G6, G3V140, G3V1L9, G3V1Q4, G3V1Q5, G3V1S7, G3V2F4, G3V2R1, G3V3R7, G3XAA5, G3XAB9, G3XAC1, G3XAM7, G5E950, G5E972, G5E994, G5E9E7, G5E9G1, G5E9L6, G5E9M4, G5E9V4, G5E9Y7, G6PC1, G6PD, G8JLD3, G9JKG7, GAB2, GABARAP, GABBR1, GABBR2, GABRA1, GABRA2, GABRA3, GABRA4, GABRA5, GABRA6, GABRB1, GABRB2, GABRB3, GABRD, GABRE, GABRG1, GABRG2
GABRG3, GABRR1, GABRR2, GAD1, GAD2, GAK, GAL, GAL3ST1, GAL3ST4, GALE, GALNS, GALNT1, GALNT10, GALNT11, GALNT12, GALNT14, GALNT16, GALNT18, GALNT2, GALNT3, GALNT5, GALNT6, GALNT7, GALNT8, GALNTL5, GALP, GALR1, GALR2, GAP43, GAPDH, GAPVD1, GARS1, GAS1, GAS2, GAS2L1, GAS2L2, GAS6, GAS7, GAS8, GASK1A, GAST, GATD1, GBA1, GBA2, GBA3, GBF1, GBP1, GBP5, GC, GCA
GCC1, GCG, GCGR, GCHFR, GCLM, GCNT1, GCNT2, GDAP1, GDE1, GDF10, GDF11, GDF15, GDF2, GDF3, GDF5, GDF6, GDF9, GDI1, GDI2, GDNF, GDPD1, GDPD2, GDPD3, GDPD5, GEM, GET1, GFER, GFOD1, GFOD2, GFRA3, GFRA4, GGA1, GGA3, GGCX, GGH, GGT1, GGT5, GGT6, GGT7, GGTLC1, GH1, GH2, GHDC, GHITM, GHR, GHRH, GHRHR, GHRL, GHSR, GID8
GIMAP1, GIMAP2, GIMAP5, GINM1, GIP, GIPC1, GIPR, GIT1, GJA1, GJA3, GJA4, GJA5, GJA8, GJA9, GJB1, GJB2, GJB3, GJB4, GJB5, GJB6, GJB7, GJC1, GJC2, GJC3, GJD3, GJD4, GK, GK2, GKN1, GKN2, GLA, GLB1, GLB1L, GLB1L2, GLDC, GLE1, GLI2, GLI3, GLIPR1, GLIPR1L2, GLIS2, GLMP, GLO1, GLP1R, GLP2R, GLRA1, GLRA2, GLRA3, GLRB, GLRX
GLRX3, GLT1D1, GLTP, GM2A, GMFG, GMIP, GML, GNA11, GNA12, GNA13, GNA14, GNA15, GNAI1, GNAI2, GNAI3, GNAL, GNAO1, GNAQ, GNAS, GNAT1, GNAT2, GNAT3, GNAZ, GNB1, GNB1L, GNB2, GNB3, GNB4, GNB5, GNG10, GNG11, GNG13, GNG2, GNG3, GNG4, GNG7, GNG8, GNGT1, GNGT2, GNL1, GNL3, GNLY, GNPAT, GNPNAT1, GNPTAB, GNPTG, GNRH1, GNRH2, GNRHR, GNS
GOLGA2, GOLGA3, GOLGA4, GOLGA5, GOLGA7, GOLGB1, GOLM1, GOLPH3, GOLPH3L, GOLT1A, GOLT1B, GOPC, GORAB, GOSR1, GOSR2, GOT2, GP1BA, GP1BB, GP2, GP5, GP6, GP9, GPA33, GPAA1, GPAT3, GPAT4, GPATCH2L, GPBP1, GPBP1L1, GPC1, GPC3, GPC4, GPC5, GPC6, GPD1L, GPD2, GPHA2, GPHB5, GPHN, GPI, GPIHBP1, GPLD1, GPM6A, GPM6B, GPNMB, GPR101, GPR107, GPR108, GPR119, GPR12
GPR135, GPR137, GPR137B, GPR137C, GPR141, GPR142, GPR143, GPR149, GPR15, GPR151, GPR152, GPR155, GPR156, GPR158, GPR161, GPR17, GPR18, GPR180, GPR183, GPR20, GPR21, GPR25, GPR26, GPR3, GPR35, GPR37, GPR37L1, GPR39, GPR42, GPR45, GPR50, GPR52, GPR55, GPR6, GPR61, GPR63, GPR78, GPR84, GPR87, GPR89A, GPR89B, GPRC5A, GPRC5B, GPRC5C, GPRC5D, GPRIN1, GPSM1, GPX3, GPX7, GRAMD1A
GRAMD1B, GRAMD1C, GRAMD2A, GRAMD4, GRAP, GRAP2, GRB10, GRB14, GRB2, GRB7, GREM1, GREM2, GRHL2, GRIA1, GRIA2, GRIA3, GRIA4, GRID1, GRID2, GRIK1, GRIK2, GRIK3, GRIK4, GRIK5, GRIN1, GRIN2A, GRIN2B, GRIN2C, GRIN2D, GRIN3A, GRIN3B, GRINA, GRIP1, GRIP2, GRK2, GRK3, GRK5, GRK6, GRK7, GRM1, GRM2, GRM3, GRM4, GRM5, GRM6, GRM7, GRM8, GRN, GRP, GRPR
GRXCR1, GSAP, GSDMA, GSDMD, GSDME, GSG1, GSG1L, GSK3B, GSN, GSR, GSTP1, GTF2A2, GTF2F1, GTPBP2, GTSE1, GUCA2A, GUCA2B, GUCY1A1, GUCY1A2, GUCY1B1, GUCY2C, GUCY2D, GUCY2F, GUSB, GXYLT2, GYG1, GYPA, GYPB, GYPC, GZMA, GZMB, GZMK, GZMM, H0UI06, H0Y2M0, H0Y2V6, H0Y2V8, H0Y413, H0Y568, H0Y5B0, H0Y5V3, H0Y8R2, H0YB70, H0YB92, H0YDZ5, H0YLR8, H0YM98, H0YNH1, H2BC11, H2BC12
H2BC12L, H2BC21, H2BC7, H3-3A, H3BMC5, H3BN98, H3BPB8, H3BPE1, H3BPP3, H3BPS4, H3BPZ6, H3BQF2, H3BQN8, H3BRW9, H3BTH8, H3BUN6, H3BV03, H3C11, H3C15, H4C4, H7BXD5, H7BXG1, H7BXH2, H7BXH9, H7BXQ8, H7BXY6, H7BXZ6, H7BYC7, H7C1C2, H7C1F9, H7C2E6, H7C3D2, H7C410, H9KV29, H9KV77, H9KV90, H9ME53, HABP2, HABP4, HACD1, HACD2, HACD3, HACD4, HAMP, HAPLN1, HAPLN2, HAPLN3, HARBI1, HAS1, HAS2
HAS3, HAUS4, HAUS7, HAVCR1, HAVCR2, HAX1, HBA2, HBB, HBEGF, HCAR1, HCCS, HCFC1, HCFC2, HCK, HCLS1, HCN1, HCN2, HCN3, HCN4, HCRT, HCRTR1, HCRTR2, HCST, HDAC10, HDAC11, HDAC3, HDAC6, HDAC8, HDGF, HDGFL3, HDLBP, HEATR5A, HEATR5B, HEBP1, HEBP2, HECA, HECTD3, HEG1, HELZ, HENMT1, HEPACAM, HEPACAM2, HEPH, HEPHL1, HERC1, HERC4, HERC5, HERPUD1, HERPUD2, HEXB
HEXIM1, HFE, HGF, HGFAC, HGS, HHAT, HHATL, HHIP, HHIPL2, HID1, HIF1A, HIF3A, HIGD1A, HIGD1B, HIGD2A, HIGD2B, HILPDA, HINT1, HIP1, HIP1R, HJV, HK2, HK3, HLA-A, HLA-B, HLA-C, HLA-DMA, HLA-DMB, HLA-DOA, HLA-DOB, HLA-DPA1, HLA-DPB1, HLA-DQA1, HLA-DQA2, HLA-DQB1, HLA-DQB2, HLA-DRA, HLA-DRB1, HLA-DRB3, HLA-DRB5, HLA-E, HLA-F, HLA-G, HLA-H, HM13, HMCN1, HMGB1, HMGB2, HMGCLL1, HMGCR
HMGCS1, HMGN2, HMOX1, HMOX2, HNMT, HNRNPA2B1, HNRNPC, HNRNPM, HNRNPU, HOMER1, HOMER2, HOMER3, HOXC5, HOXD4, HP, HPCA, HPN, HPR, HPS1, HPS3, HPS4, HPS6, HPSE, HPX, HRAS, HRG, HRH1, HRH2, HRH3, HRH4, HRNR, HS2ST1, HS3ST2, HS3ST3A1, HS3ST3B1, HS6ST1, HSD11B1L, HSD17B10, HSD17B11, HSD17B12, HSD17B13, HSD17B2, HSD17B7, HSD3B1, HSD3B2, HSD3B7, HSDL1, HSH2D, HSP90AA1, HSP90AB1
HSP90B1, HSPA1A, HSPA1B, HSPA2, HSPA5, HSPA6, HSPA8, HSPB1, HSPB6, HSPD1, HSPG2, HSPH1, HTN1, HTN3, HTR1A, HTR1B, HTR1D, HTR1E, HTR1F, HTR2A, HTR2B, HTR2C, HTR3A, HTR3B, HTR3C, HTR3D, HTR3E, HTR4, HTR6, HTR7, HTRA1, HTRA2, HTRA3, HTRA4, HTT, HUNK, HUWE1, HVCN1, HYAL1, HYAL2, HYAL3, HYCC1, HYCC2, HYDIN, HYI, HYLS1, HYOU1, I3L0A0, I3L0B8, I3L1B5
I3L1H5, I3L3I9, I3L402, I3L4C2, I3WAC9, IAPP, IARS1, ICA1, ICAM1, ICAM2, ICAM3, ICAM4, ICMT, ICOS, ICOSLG, IDE, IDH1, IER3IP1, IFFO2, IFI27, IFI27L2, IFI30, IFI6, IFIT5, IFITM1, IFITM3, IFNA10, IFNA13, IFNA14, IFNA16, IFNA17, IFNA2, IFNA21, IFNA4, IFNA5, IFNA6, IFNA7, IFNA8, IFNAR1, IFNAR2, IFNB1, IFNE, IFNG, IFNGR1, IFNGR2, IFNL1, IFNL2, IFNL3, IFNLR1, IFNW1
IFRD1, IFRD2, IFT122, IFT172, IFT20, IFT27, IFT43, IFT46, IFT52, IFT56, IFT57, IFT70A, IFT70B, IFT74, IFT80, IFT81, IFT88, IGDCC3, IGDCC4, IGF1, IGF1R, IGF2, IGF2BP1, IGF2R, IGFALS, IGFBP1, IGFBP2, IGFBP3, IGFBP4, IGFBP5, IGFBP6, IGFBP7, IGFL1, IGFL2, IGFL3, IGFLR1, IGFN1, IGHA1, IGHA2, IGHD, IGHE, IGHG1, IGHG2, IGHG3, IGHG4, IGHM, IGHMBP2, IGHV3-23, IGHV3-33, IGHV3-7
IGIP, IGKC, IGKV1-5, IGKV2-29, IGKV2D-28, IGKV2D-40, IGKV3-20, IGLC1, IGLC2, IGLC3, IGLL1, IGLL5, IGLV1-47, IGLV2-11, IGLV2-8, IGLV3-21, IGSF1, IGSF10, IGSF21, IGSF3, IGSF6, IGSF8, IGSF9, IGSF9B, IHH, IKBKB, IKZF3, IKZF5, IL10, IL10RA, IL10RB, IL11, IL11RA, IL12A, IL12B, IL12RB1, IL12RB2, IL13, IL13RA1, IL13RA2, IL15, IL15RA, IL16, IL17A, IL17B, IL17F, IL17RA, IL17RB, IL17RC, IL17RD
IL17RE, IL17REL, IL18, IL18BP, IL18R1, IL18RAP, IL19, IL1A, IL1B, IL1F10, IL1R1, IL1R2, IL1RAP, IL1RAPL1, IL1RAPL2, IL1RL1, IL1RL2, IL1RN, IL2, IL20, IL20RA, IL20RB, IL21, IL21R, IL22, IL22RA1, IL22RA2, IL23A, IL23R, IL24, IL25, IL26, IL27, IL27RA, IL2RA, IL2RB, IL2RG, IL3, IL31RA, IL32, IL33, IL34, IL36A, IL36B, IL36G, IL36RN, IL37, IL3RA, IL4, IL4I1
IL4R, IL5, IL5RA, IL6, IL6R, IL6ST, IL7, IL7R, IL9, IL9R, ILF2, ILF3, ILK, IMMP1L, IMMP2L, IMPDH1, IMPDH2, IMPG1, IMUP, INA, INCENP, ING2, INHA, INHBA, INHBB, INHBC, INHBE, INO80, INPP5A, INPP5B, INPP5J, INPP5K, INS, INS-IGF2, INSC, INSIG1, INSIG2, INSL3, INSL5, INSL6, INSR, INSRR, INSYN1, INSYN2A, INTS1, INTS12, INTS2, INTS5, INTU, INVS
IP6K2, IPCEF1, IQCB1, IQCG, IQGAP1, IQGAP2, IRAG2, IRAK1, IRAK4, IREB2, IRF2, IRF2BPL, IRF6, IRS1, IRS2, IRS4, IRX2-DT, ISG15, ISLR, ISLR2, ISM2, IST1, ITCH, ITFG1, ITGA1, ITGA10, ITGA11, ITGA2, ITGA2B, ITGA3, ITGA4, ITGA5, ITGA6, ITGA7, ITGA8, ITGA9, ITGAD, ITGAE, ITGAL, ITGAM, ITGAV, ITGAX, ITGB1, ITGB1BP1, ITGB2, ITGB3, ITGB4, ITGB5, ITGB6, ITGB7
ITGB8, ITIH1, ITIH2, ITIH3, ITIH4, ITIH5, ITIH6, ITK, ITLN1, ITLN2, ITM2A, ITM2B, ITM2C, ITPR1, ITPR2, ITPR3, ITPRID2, ITPRIPL1, ITPRIPL2, ITSN1, ITSN2, IYD, IZUMO1, IZUMO1R, IZUMO2, J3KMW5, J3KMZ7, J3KN01, J3KN66, J3KNA0, J3KNB3, J3KNE7, J3KNF6, J3KNG2, J3KNJ3, J3KNJ8, J3KNV4, J3KPJ0, J3KPP0, J3KPS0, J3KQ26, J3KQN4, J3KSP1, J3KTE1, J3KTN9, J3QKU0, J3QLU9, J3QR07, J3QR12, J3QR77
J3QRU1, J3QSS1, JADE1, JAG1, JAG2, JAGN1, JAK1, JAK2, JAK3, JAKMIP1, JAM2, JAM3, JAML, JCAD, JCHAIN, JKAMP, JMJD4, JMJD7, JMJD8, JMY, JPH1, JPH2, JPH3, JPH4, JPT2, JTB, JUP, K7EJF0, K7EKI8, K7EMK7, KANK1, KANSL2, KARS1, KASH5, KAT2A, KATNA1, KATNB1, KATNBL1, KATNIP, KAZN, KCMF1, KCNA1, KCNA10, KCNA2, KCNA3, KCNA4, KCNA5, KCNA6, KCNAB1, KCNAB2
KCNAB3, KCNB1, KCNB2, KCNC1, KCNC2, KCNC3, KCNC4, KCND1, KCND2, KCND3, KCNE1, KCNE2, KCNE3, KCNE4, KCNE5, KCNF1, KCNG1, KCNG2, KCNG3, KCNG4, KCNH1, KCNH2, KCNH5, KCNH6, KCNH7, KCNH8, KCNIP1, KCNIP2, KCNIP3, KCNIP4, KCNJ1, KCNJ10, KCNJ11, KCNJ12, KCNJ15, KCNJ16, KCNJ18, KCNJ2, KCNJ3, KCNJ4, KCNJ5, KCNJ5-AS1, KCNJ6, KCNJ8, KCNJ9, KCNK1, KCNK10, KCNK12, KCNK13, KCNK15
KCNK16, KCNK17, KCNK18, KCNK3, KCNK4, KCNK5, KCNK9, KCNMA1, KCNMB1, KCNMB2, KCNMB4, KCNN1, KCNN2, KCNN3, KCNN4, KCNQ1, KCNQ2, KCNQ3, KCNQ4, KCNQ5, KCNS2, KCNS3, KCNT2, KCNV1, KCNV2, KCT2, KCTD16, KCTD3, KCTD7, KCTD8, KDELR1, KDELR2, KDELR3, KDF1, KDR, KDSR, KEAP1, KEL, KERA, KHDRBS1, KIAA0319, KIAA0319L, KIAA1958, KIAA2013, KIDINS220, KIF13A, KIF13B, KIF14, KIF17, KIF18A
KIF1B, KIF20A, KIF20B, KIF21A, KIF23, KIF26A, KIF26B, KIF27, KIF2C, KIF3A, KIF3B, KIF4A, KIF5C, KIF7, KIFC3, KIR2DL1, KIR2DL2, KIR2DL3, KIR2DL4, KIR2DS1, KIR2DS3, KIR2DS4, KIR2DS5, KIR3DL1, KIR3DL2, KIR3DL3, KIR3DS1, KIRREL1, KIRREL2, KIRREL3, KISS1, KISS1R, KIT, KITLG, KL, KLB, KLC1, KLC2, KLF11, KLF4, KLF9, KLHDC8B, KLHL1, KLHL13, KLHL14, KLHL17, KLHL24, KLHL34, KLHL41, KLHL5
KLHL7, KLHL9, KLK10, KLK11, KLK13, KLK15, KLK2, KLK3, KLK4, KLK5, KLK6, KLK7, KLK8, KLK9, KLKB1, KLRB1, KLRC1, KLRC2, KLRD1, KLRF1, KLRF2, KLRG1, KLRG2, KLRK1, KMO, KMT2D, KNDC1, KNG1, KNTC1, KPNA1, KPNB1, KPTN, KRAS, KREMEN1, KRIT1, KRT1, KRT10, KRT10-AS1, KRT19, KRT2, KRT31, KRT33A, KRT33B, KRT34, KRT35, KRT4, KRT75, KRT77, KRT78, KRT8
KRT81, KRT83, KRT85, KRT86, KRT9, KRTAP19-7, KRTCAP2, KRTCAP3, KSR2, KTN1, KY, L0E130, L1CAM, L2HGDH, L3MBTL1, LACRT, LACTB, LAD1, LAG3, LAIR1, LAIR2, LALBA, LAMA1, LAMA2, LAMA3, LAMA4, LAMA5, LAMB1, LAMB2, LAMB3, LAMB4, LAMC1, LAMC2, LAMC3, LAMP1, LAMP2, LAMP3, LAMTOR1, LAMTOR2, LAMTOR3, LAMTOR4, LAMTOR5, LANCL1, LANCL2, LAP3, LAPTM4A, LAPTM4B, LAPTM5, LARGE1, LAS2
LASP1, LAT, LAT2, LAX1, LAYN, LBP, LBR, LBX2, LCA5, LCAT, LCK, LCLAT1, LCN1, LCN15, LCN1P1, LCN2, LCP1, LCT, LDAF1, LDB1, LDB2, LDB3, LDHB, LDLR, LDLRAD3, LDLRAD4, LDLRAP1, LEFTY1, LEFTY2, LEG1, LEMD1, LEMD2, LEMD3, LENG1, LEP, LEPR, LEPROT, LEPROTL1, LETM1, LETMD1, LFNG, LGALS1, LGALS12, LGALS13, LGALS14, LGALS2, LGALS3, LGALS3BP, LGALS4, LGALS7B
LGALS8, LGALS9, LGALS9B, LGALS9C, LGALSL, LGI1, LGR4, LGR5, LGR6, LHB, LHCGR, LHFPL1, LHFPL2, LHFPL3, LHFPL4, LHFPL5, LIF, LIFR, LILRA1, LILRA3, LILRA4, LILRB1, LILRB2, LILRB3, LILRB4, LILRB5, LIM2, LIMA1, LIMCH1, LIMD1, LIME1, LIMK1, LIMS1, LIMS2, LIMS3, LIN7A, LIN7B, LIN7C, LINC00518, LINC03122, LINGO1, LINGO2, LIPC, LIPF, LIPG, LIPH, LIPM, LITAF, LLCFC1, LLGL1
LLGL2, LMAN1, LMAN1L, LMAN2, LMAN2L, LMBR1, LMBR1L, LMBRD1, LMBRD2, LMCD1, LMF1, LMF2, LMLN, LMNB2, LMO4, LMO7, LMTK2, LMTK3, LNPEP, LNPK, LNX1, LNX2, LONRF1, LONRF3, LOX, LOXHD1, LOXL1, LOXL2, LOXL3, LOXL4, LPA, LPAL2, LPAR1, LPAR2, LPAR3, LPAR4, LPAR6, LPCAT1, LPCAT2, LPCAT3, LPCAT4, LPGAT1, LPIN2, LPL, LPO, LPP, LPXN, LRAT, LRATD2, LRBA
LRCH1, LRCH2, LRCH3, LRCH4, LRFN1, LRFN2, LRFN3, LRFN4, LRG1, LRIG1, LRIG2, LRIG3, LRP1, LRP10, LRP11, LRP12, LRP1B, LRP2, LRP3, LRP4, LRP5, LRP6, LRP8, LRPAP1, LRR1, LRRC1, LRRC10, LRRC15, LRRC18, LRRC2, LRRC20, LRRC24, LRRC25, LRRC26, LRRC27, LRRC28, LRRC32, LRRC34, LRRC37B, LRRC3B, LRRC4, LRRC40, LRRC45, LRRC4B, LRRC4C, LRRC57, LRRC58, LRRC59, LRRC7, LRRC8A
LRRC8B, LRRC8C, LRRC8D, LRRC8E, LRRFIP1, LRRFIP2, LRRIQ3, LRRIQ4, LRRK1, LRRK2, LRRN1, LRRN2, LRRN3, LRRN4, LRRN4CL, LRRTM1, LRRTM2, LRRTM3, LRRTM4, LRSAM1, LRTM1, LRWD1, LSAMP, LSM4, LSMEM1, LSMEM2, LSP1, LSR, LSS, LST1, LTA, LTA4H, LTB, LTB4R, LTB4R2, LTBP1, LTBP2, LTBP3, LTBP4, LTBR, LTC4S, LTF, LTK, LUM, LUZP2, LVRN, LY6D, LY6E, LY6G5B, LY6G6C
LY6G6D, LY6G6F, LY6H, LY86, LY9, LY96, LYAR, LYG1, LYG2, LYN, LYNX1, LYPD1, LYPD2, LYPD3, LYPD4, LYPD5, LYPD6, LYPD6B, LYPLAL1, LYRM1, LYSMD3, LYST, LYVE1, LYZ, LYZL1, LYZL2, LYZL4, LZTS1, LZTS2, LZTS3, M0QXA7, M0QYC5, M0QZ12, M0R104, M0R1I2, M6PR, MAB21L4, MACF1, MACIR, MACO1, MADD, MAEA, MAF1, MAFIP, MAG, MAGEA1, MAGED1, MAGED2, MAGEE1, MAGI1
MAGI2, MAGI3, MAGT1, MAK, MAL, MAL2, MALL, MAMDC2, MAN1A1, MAN1A2, MAN1B1, MAN2B1, MAN2B2, MANBAL, MANF, MANSC1, MAOA, MAOB, MAP1A, MAP1B, MAP1LC3A, MAP1LC3C, MAP1S, MAP2, MAP2K1, MAP2K2, MAP2K4, MAP2K7, MAP3K12, MAP3K13, MAP3K21, MAP3K6, MAP4, MAP4K4, MAP4K5, MAP7, MAP9, MAPK1, MAPK10, MAPK14, MAPK15, MAPK3, MAPK8, MAPK8IP1, MAPK8IP2, MAPK8IP3, MAPK9, MAPKAP1, MAPRE1, MAPRE2
MAPRE3, MAPT, MARCHF1, MARCHF10, MARCHF2, MARCHF3, MARCHF4, MARCHF5, MARCHF6, MARCHF7, MARCHF8, MARCHF9, MARCKS, MARCKSL1, MARCO, MARK1, MARK2, MARK3, MARK4, MARVELD1, MARVELD2, MAS1, MASP1, MASP2, MAST1, MATCAP2, MATK, MATN1, MATN2, MATN3, MATN4, MAVS, MBD5, MBL2, MBOAT1, MBOAT2, MBOAT7, MBP, MBTPS1, MBTPS2, MC1R, MC2R, MC3R, MC4R, MC5R, MCAM, MCC, MCEMP1, MCF2L, MCF2L2
MCHR1, MCHR2, MCL1, MCMBP, MCOLN1, MCOLN2, MCOLN3, MCRS1, MCTP2, MCTS1, MCU, MCUB, MCUR1, MDC1, MDGA1, MDH1, MDK, ME1, MEAK7, MECP2, MED19, MED23, MED28, MED9, MEGF10, MEGF11, MEGF6, MEGF8, MEI1, MELK, MELTF, MENT, MEP1A, MEP1B, MEPCE, MEPE, MERTK, MET, METAP1, METAP2, METRN, METRNL, METTL15, METTL21A, METTL27, METTL9, MFAP1, MFAP2, MFAP3, MFAP4
MFAP5, MFGE8, MFHAS1, MFN1, MFN2, MFNG, MFRP, MFSD1, MFSD10, MFSD11, MFSD12, MFSD13A, MFSD14A, MFSD14B, MFSD3, MFSD4A, MFSD4B, MFSD5, MFSD6, MFSD8, MFSD9, MGAT2, MGAT3, MGAT4A, MGAT4C, MGAT5, MGLL, MGP, MGST1, MGST2, MGST3, MIA, MIA2, MIA3, MIB1, MICA, MICAL3, MICALL1, MICALL2, MICB, MICOS10, MICU1, MICU2, MIEF1, MIEF2, MIEN1, MIF, MIGA1, MIGA2, MILR1
MINAR1, MINK1, MIOS, MIP, MIPEP, MIR9-1HG, MISP, MITD1, MKKS, MKLN1, MKRN3, MKS1, MLANA, MLC1, MLEC, MLF2, MLIP, MLKL, MLLT10, MLLT6, MLN, MLNR, MLPH, MLST8, MMACHC, MMD, MMD2, MME, MMGT1, MMP1, MMP10, MMP11, MMP12, MMP13, MMP14, MMP15, MMP16, MMP17, MMP19, MMP2, MMP20, MMP23B, MMP24, MMP25, MMP26, MMP27, MMP28, MMP3, MMP7, MMP8
MMP9, MMRN1, MMRN2, MMTAG2, MNDA, MNS1, MOAP1, MOB4, MOBP, MOCS1, MOG, MOGAT2, MOGAT3, MOGS, MOK, MON1B, MORF4L2, MORN4, MOSPD1, MOSPD2, MOSPD3, MOV10, MOXD1, MPC2, MPDU1, MPDZ, MPEG1, MPHOSPH8, MPI, MPIG6B, MPL, MPLKIP, MPO, MPP1, MPP2, MPP3, MPP4, MPP7, MPPE1, MPST, MPV17, MPV17L, MPV17L2, MPZ, MPZL1, MPZL2, MPZL3, MR1, MRAP, MRAP2
MRAS, MRC1, MRC2, MRGPRX1, MRGPRX2, MRGPRX3, MRNIP, MROH1, MROH2B, MRPL18, MRPL42, MRPL44, MRPL46, MRPS18B, MRS2, MRTFA, MS4A1, MS4A12, MS4A13, MS4A14, MS4A2, MS4A3, MS4A4A, MS4A5, MS4A6A, MS4A6E, MS4A7, MSLN, MSMB, MSMO1, MSN, MSR1, MST1, MST1R, MSTN, MSTO1, MT-ATP6, MT-ATP8, MT-CO1, MT-CO2, MT-CO3, MT-CYB, MT-ND1, MT-ND2, MT-ND3, MT-ND4, MT-ND4L, MT-ND5, MT-ND6, MT-RNR2
MT3, MTARC1, MTARC2, MTCH1, MTCH2, MTCL1, MTCL2, MTCL3, MTCP1, MTDH, MTF2, MTFP1, MTFR1, MTFR1L, MTHFD2, MTHFR, MTM1, MTMR1, MTMR14, MTMR2, MTMR3, MTMR4, MTNR1A, MTNR1B, MTOR, MTPN, MTRNR2L1, MTRNR2L8, MTSS2, MTTP, MTUS1, MTX2, MUC1, MUC12, MUC13, MUC15, MUC16, MUC2, MUC20, MUC5AC, MUC5B, MUC7, MUCL1, MUCL3, MUL1, MUSK, MVB12B, MVD, MVP, MXRA5
MXRA7, MXRA8, MYADM, MYB, MYCBP2, MYCT1, MYD88, MYDGF, MYEOV, MYH10, MYH11, MYH9, MYL4, MYL6, MYLK, MYO10, MYO16, MYO18A, MYO1A, MYO1B, MYO1C, MYO1D, MYO1E, MYO1G, MYO3A, MYO5A, MYO5B, MYO6, MYO7A, MYO7B, MYO9A, MYOC, MYOF, MYORG, MYPN, MYSM1, MYZAP, MZB1, N4BP2, NAA35, NAALAD2, NAALADL2, NAB1, NACC1, NAE1, NAGPA, NAIF1, NAIP, NALCN, NAMPT
NAP1L2, NAPA, NAPB, NAPG, NAPRT, NAPSA, NAT10, NAT14, NAT8, NAXE, NBEA, NBEAL1, NBEAL2, NBL1, NCAM1, NCAM2, NCAN, NCAPH2, NCDN, NCEH1, NCF1, NCF4, NCK1, NCKAP1, NCKAP1L, NCKAP5, NCKIPSD, NCLN, NCOA1, NCOA5, NCR1, NCR2, NCR3, NCR3LG1, NCS1, NCSTN, NDC1, NDFIP1, NDFIP2, NDP, NDRG1, NDRG2, NDRG3, NDRG4, NDST2, NDUFA1, NDUFA10, NDUFA11, NDUFA12, NDUFA13
NDUFA3, NDUFA4, NDUFA4L2, NDUFAF1, NDUFAF7, NDUFB11, NDUFB2, NDUFB3, NDUFB5, NDUFB6, NDUFB8, NDUFC2, NDUFS1, NDUFS2, NDUFS3, NDUFS4, NDUFS6, NDUFV1, NDUFV2, NDUFV3, NECAB2, NECAP1, NECAP2, NECTIN1, NECTIN2, NECTIN3, NECTIN4, NEDD4, NEDD4L, NEDD9, NEFH, NEFL, NEGR1, NEK8, NELFE, NELL1, NELL2, NEMP1, NENF, NEO1, NETO1, NETO2, NEU1, NEU2, NEU3, NEURL1, NF1, NF2, NFAM1, NFASC
NFE2L2, NFIA, NFIB, NFKB1, NFKBIA, NFX1, NFXL1, NGF, NGFR, NGLY1, NGRN, NHERF1, NHERF2, NHERF4, NHLRC2, NHLRC3, NHS, NHSL1, NHSL3, NIBAN1, NIBAN2, NID1, NID2, NIN, NINJ1, NINJ2, NIPA1, NIPA2, NIPAL3, NIPAL4, NISCH, NIT2, NKAIN4, NKD1, NKD2, NKG7, NKIRAS1, NKIRAS2, NKTR, NLGN1, NLGN2, NLGN3, NLGN4X, NLGN4Y, NLK, NLN, NLRC3, NLRC5, NLRP10, NLRP3
NLRX1, NMB, NMBR, NME1, NME2, NME4, NMRK2, NMS, NMT1, NMT2, NMU, NMUR1, NMUR2, NNAT, NNT, NOB1, NOC4L, NOCT, NOD1, NOD2, NODAL, NOG, NOL6, NOMO2, NOS1, NOS1AP, NOS3, NOTCH1, NOTCH2, NOTCH2NLA, NOTCH3, NOTCH4, NOTUM, NOX1, NOX3, NOX4, NOX5, NOXA1, NOXO1, NPB, NPBWR1, NPBWR2, NPC1, NPC1L1, NPC2, NPDC1, NPFF, NPFFR1, NPFFR2, NPHP1
NPHP3, NPHP4, NPHS1, NPHS2, NPIPA1, NPL, NPM2, NPNT, NPPA, NPPB, NPPC, NPR1, NPR2, NPR3, NPTN, NPTX2, NPTXR, NPVF, NPW, NPY, NPY1R, NPY2R, NPY4R, NPY5R, NR0B1, NR1D1, NR1H3, NR2C1, NR3C2, NRAP, NRAS, NRBP1, NRCAM, NRG1, NRG2, NRG3, NRG4, NRGN, NRM, NRN1, NRN1L, NRP1, NRP2, NRROS, NRSN1, NRSN2, NRTN, NRXN1, NRXN2, NRXN3
NSD1, NSDHL, NSF, NSFL1C, NSG1, NSG2, NSMF, NT5DC3, NT5E, NTF3, NTF4, NTM, NTN1, NTN3, NTN4, NTNG1, NTNG2, NTRK1, NTRK2, NTRK3, NTS, NTSR1, NUBP1, NUBPL, NUCB1, NUCB2, NUDCD3, NUDT16L1, NUFIP1, NUMA1, NUMB, NUP155, NUP210, NUP210L, NUP214, NUP35, NUP58, NUP62, NUS1, NXPE3, NXPE4, NXPH2, NXPH3, NXPH4, NYAP2, NYNRIN, NYX, O00325, O15398, O15451
O19682, O19691, O60595, O75889, O76068, O78126, O78179, OAS1, OAS3, OBP2A, OBP2B, OBSCN, OC90, OCA2, OCLN, OCRL, ODAD1, ODAD2, ODAD3, ODAM, ODAPH, ODC1, ODF4, ODR4, OFCC1, OFD1, OGFOD1, OGFOD2, OGFOD3, OGN, OGT, OLA1, OLFM1, OLFM2, OLFM3, OLFM4, OLFML2A, OLFML3, OLR1, OMA1, OMD, OMG, OMP, OOSP2, OPA1, OPALIN, OPCML, OPHN1, OPN1LW, OPN1MW
OPN3, OPN4, OPRD1, OPRK1, OPRL1, OPRM1, OPRPN, OPTC, OR10AG1, OR10G3, OR10G4, OR10H3, OR10J1, OR14I1, OR1B1, OR1D2, OR1D4, OR1E2, OR1G1, OR2AG1, OR2F2, OR2K2, OR2L13, OR2S2, OR2T35, OR2T6, OR2W1, OR2W3, OR3A1, OR3A2, OR4D6, OR4K3, OR4S2, OR4X1, OR51E2, OR52W1, OR5F1, OR5H6, OR5T1, OR6B3, OR6C70, OR6T1, OR7A17, OR7A5, OR7C2, OR7D4, OR7G3, OR8D2, OR8D4, OR8H2
ORAI1, ORAI2, ORAI3, ORC1, ORM1, ORM2, ORMDL1, ORMDL2, ORMDL3, OSBP, OSBPL10, OSBPL3, OSBPL6, OSBPL8, OSCAR, OSCP1, OSGEP, OSM, OSMR, OSR1, OSR2, OSTC, OSTF1, OSTM1, OTOF, OTOG, OTOP2, OTOP3, OTOR, OTOS, OTULIN, OTULINL, OTX1, OTX2, OVGP1, OXA1L, OXCT2, OXER1, OXT, OXTR, P0DOX8, P2RX1, P2RX2, P2RX3, P2RX4, P2RX5, P2RX6, P2RX7, P2RY1, P2RY11
P2RY12, P2RY13, P2RY14, P2RY2, P2RY4, P2RY6, P2RY8, P3H1, P3H2, P3H3, P4HA1, P4HA2, P4HA3, P4HB, P4HTM, PA2G4, PACC1, PACRG, PACSIN1, PACSIN2, PACSIN3, PADI2, PAEP, PAF1, PAFAH1B1, PAFAH1B2, PAG1, PAIP1, PAK1, PAK4, PAK6, PALLD, PALM, PALM2AKAP2, PALM3, PALMD, PALS1, PALS2, PAM, PAM16, PANX1, PANX2, PAPLN, PAPOLA, PAPOLG, PAPPA, PAPPA2, PAQR3, PAQR4, PAQR5
PAQR6, PAQR7, PAQR8, PARD3, PARD3B, PARD6A, PARD6B, PARD6G, PARK7, PARL, PARM1, PARP16, PARP6, PARP8, PARVA, PARVB, PARVG, PATE1, PATJ, PAWR, PBDC1, PCARE, PCBD2, PCDH1, PCDH10, PCDH11X, PCDH11Y, PCDH12, PCDH15, PCDH17, PCDH18, PCDH19, PCDH20, PCDH7, PCDH8, PCDH9, PCDHA1, PCDHA10, PCDHA11, PCDHA12, PCDHA13, PCDHA2, PCDHA3, PCDHA4, PCDHA5, PCDHA6, PCDHA7, PCDHA8, PCDHA9, PCDHAC1
PCDHAC2, PCDHB10, PCDHB11, PCDHB12, PCDHB13, PCDHB14, PCDHB15, PCDHB16, PCDHB2, PCDHB3, PCDHB5, PCDHB6, PCDHB7, PCDHB8, PCDHGA11, PCDHGA12, PCDHGA3, PCDHGA4, PCDHGA5, PCDHGA7, PCDHGA8, PCDHGA9, PCDHGB1, PCDHGB2, PCDHGB3, PCDHGB4, PCDHGB5, PCDHGC3, PCDHGC4, PCDHGC5, PCLO, PCM1, PCMTD1, PCNX1, PCNX2, PCNX3, PCOLCE, PCOLCE2, PCSK1, PCSK1N, PCSK2, PCSK5, PCSK6, PCSK9, PCYOX1L, PDAP1, PDCD1, PDCD1LG2, PDCD6IP, PDCD7
PDE2A, PDE3A, PDE3B, PDE4A, PDE4B, PDE4C, PDE4D, PDE9A, PDGFA, PDGFB, PDGFC, PDGFD, PDGFRA, PDGFRB, PDGFRL, PDHX, PDIA3, PDIA4, PDIA6, PDLIM1, PDLIM2, PDLIM4, PDLIM5, PDLIM7, PDPK1, PDPN, PDS5A, PDXK, PDXP, PDYN, PDZD11, PDZD2, PDZD4, PDZD8, PDZK1, PDZK1IP1, PDZRN3, PEAK1, PEAR1, PEBP1, PECAM1, PEDS1, PEF1, PEMT, PENK, PERP, PES1, PEX1, PEX10, PEX11A
PEX11G, PEX12, PEX13, PEX14, PEX19, PEX2, PEX26, PEX3, PEX5, PEX5L, PEX6, PF4, PF4V1, PFAS, PFDN1, PFKL, PFKM, PGA4, PGAM1, PGAM4, PGAP1, PGAP2, PGAP3, PGAP4, PGAP6, PGC, PGCKA1, PGF, PGGHG, PGGT1B, PGK1, PGLYRP1, PGLYRP3, PGM1, PGM2, PGM5, PGRMC1, PGRMC2, PGS1, PHACTR4, PHB1, PHB2, PHEX, PHF20L1, PHF7, PHGDH, PHKA1, PHKA2, PHLDA3, PHLDB1
PHLDB2, PHLDB3, PHLPP1, PHLPP2, PHOSPHO1, PHTF1, PHTF2, PHYHIP, PI16, PI3, PI4K2A, PI4K2B, PI4KA, PI4KAP1, PI4KAP2, PI4KB, PIANP, PIBF1, PICALM, PICK1, PIEZO1, PIGA, PIGB, PIGC, PIGF, PIGG, PIGK, PIGL, PIGM, PIGN, PIGO, PIGP, PIGQ, PIGR, PIGS, PIGT, PIGU, PIGV, PIGW, PIGY, PIK3AP1, PIK3C2A, PIK3C2B, PIK3C3, PIK3CA, PIK3CB, PIK3CD, PIK3CG, PIK3IP1, PIK3R5
PIK3R6, PIKFYVE, PILRA, PILRB, PIN1, PINK1, PIP, PIP4K2A, PIP4K2B, PIP4P1, PIP4P2, PIP5K1A, PIP5K1B, PIP5K1C, PITPNM2, PITPNM3, PIWIL1, PJA2, PKD1, PKD1L1-AS1, PKD1L2, PKD1L3, PKD2, PKD2L1, PKD2L2, PKDCC, PKDREJ, PKHD1, PKM, PKMYT1, PKN1, PKN2, PKP1, PKP2, PKP3, PKP4, PLA1A, PLA2G10, PLA2G12A, PLA2G12B, PLA2G15, PLA2G1B, PLA2G2A, PLA2G2D, PLA2G2E, PLA2G3, PLA2G4B, PLA2G4E, PLA2G5, PLA2G6
PLA2G7, PLA2R1, PLAA, PLAAT1, PLAC1, PLAC8, PLAC9, PLAT, PLAU, PLAUR, PLBD1, PLCB1, PLCB3, PLCD3, PLCD4, PLCE1, PLCG1, PLCG2, PLD1, PLD2, PLD3, PLEC, PLEK, PLEKHA1, PLEKHA2, PLEKHA3, PLEKHA4, PLEKHA6, PLEKHA7, PLEKHB1, PLEKHB2, PLEKHG3, PLEKHG4, PLEKHG5, PLEKHG6, PLEKHH2, PLEKHH3, PLEKHM3, PLEKHO2, PLG, PLGRKT, PLIN2, PLIN4, PLK1, PLK2, PLK3, PLLP, PLN, PLOD1, PLOD2
PLOD3, PLP1, PLP2, PLPP1, PLPP2, PLPP3, PLPP4, PLPP5, PLPP6, PLPPR1, PLPPR2, PLPPR3, PLPPR4, PLS1, PLS3, PLSCR1, PLSCR2, PLSCR3, PLSCR4, PLTP, PLVAP, PLXDC1, PLXDC2, PLXNA1, PLXNA2, PLXNA3, PLXNA4, PLXNB1, PLXNB2, PLXNB3, PLXNC1, PLXND1, PM20D1, PMCH, PMEL, PMEPA1, PMP22, PMPCA, PMS2, PNCK, PNKD, PNLDC1, PNLIP, PNLIPRP1, PNLIPRP2, PNMA1, PNN, PNOC, PNP, PNPLA1
PNPLA2, PNPLA3, PNPLA4, PNPLA5, PNPLA6, PNPLA7, PNPLA8, PODN, PODXL, PODXL2, POF1B, POFUT1, POLE, POM121, POM121C, POMC, POMGNT1, POMK, POMT1, POMT2, PON1, PON2, PON3, POP1, POPDC1, POPDC2, POPDC3, POR, PORCN, POSTN, POTEB3, POTED, POTEE, POTEF, POTEI, POTEJ, POTEKP, PPAT, PPBP, PPFIA1, PPFIA4, PPFIBP1, PPFIBP2, PPHLN1, PPIA, PPIE, PPIL2, PPL, PPM1A, PPM1B
PPM1F, PPM1L, PPOX, PPP1CA, PPP1CB, PPP1R12B, PPP1R13B, PPP1R13L, PPP1R14C, PPP1R15A, PPP1R16A, PPP1R16B, PPP1R18, PPP1R1A, PPP1R3A, PPP1R3F, PPP1R9A, PPP1R9B, PPP2R1B, PPP2R5A, PPP3CA, PPP3CB, PPP3R1, PPP3R2, PPP4C, PPP6R3, PPT1, PPTC7, PPY, PRADC1, PRAF2, PRAG1, PRAP1, PRB1, PRB3, PRB4, PRC1, PRDX1, PRDX4, PRDX5, PRDX6, PREB, PRELP, PREPL, PREX1, PREX2, PRF1, PRG2, PRG3, PRG4
PRH2, PRICKLE1, PRICKLE2, PRICKLE3, PRIMA1, PRKAA1, PRKAA2, PRKACA, PRKAG2, PRKAG3, PRKAR1A, PRKAR2A, PRKAR2B, PRKCA, PRKCB, PRKCD, PRKCE, PRKCG, PRKCH, PRKCI, PRKCZ, PRKD1, PRKD2, PRKG1, PRKN, PRL, PRLH, PRLHR, PRLR, PRMT8, PRND, PRNP, PROC, PROCR, PROK2, PROKR2, PROM1, PROM2, PROS1, PROSER1, PROZ, PRPH2, PRR12, PRR14L, PRR16, PRR4, PRR7, PRRC2A, PRRG1, PRRG2
PRRG3, PRRG4, PRRT2, PRRT3, PRRT4, PRSS1, PRSS12, PRSS2, PRSS21, PRSS22, PRSS23, PRSS3, PRSS33, PRSS35, PRSS37, PRSS3P2, PRSS42P, PRSS48, PRSS53, PRSS8, PRTG, PRTN3, PRX, PRXL2A, PRXL2B, PSAP, PSCA, PSD, PSD2, PSD3, PSD4, PSEN1, PSEN2, PSENEN, PSG1, PSG11, PSG2, PSG3, PSG4, PSG5, PSG6, PSG8, PSG9, PSMA2, PSMA5, PSMB1, PSMB7, PSMC2, PSMC3, PSMC5
PSMC6, PSMD1, PSMD11, PSMD12, PSMD13, PSMD14, PSMD2, PSMD3, PSMD6, PSMD7, PSMD9, PSMG1, PSORS1C2, PSPN, PSRC1, PSTPIP2, PTAFR, PTCD3, PTCH1, PTCH2, PTCRA, PTDSS1, PTDSS2, PTEN, PTGDR, PTGDR2, PTGDS, PTGER1, PTGER2, PTGER3, PTGER4, PTGES, PTGES2, PTGFR, PTGFRN, PTGIR, PTGIS, PTGS2, PTH, PTH1R, PTH2, PTH2R, PTHLH, PTK2, PTK2B, PTK6, PTK7, PTN, PTP4A1, PTP4A2
PTP4A3, PTPA, PTPMT1, PTPN1, PTPN12, PTPN13, PTPN2, PTPN21, PTPN22, PTPN3, PTPN4, PTPN5, PTPN6, PTPN7, PTPN9, PTPRA, PTPRB, PTPRC, PTPRCAP, PTPRD, PTPRE, PTPRF, PTPRG, PTPRH, PTPRJ, PTPRK, PTPRM, PTPRN, PTPRN2, PTPRO, PTPRR, PTPRS, PTPRT, PTPRU, PTPRZ1, PTTG1IP, PTX3, PUF60, PUM2, PURG, PVALB, PVR, PVRIG, PWWP2A, PXDC1, PXDN, PXDNL, PXK, PXMP2, PXMP4
PXN, PYCARD, PYCR1, PYCR2, PYGB, PYGL, PYM1, PYY, PZP, Q05BM8, Q05C42, Q05C57, Q05C90, Q05C92, Q05CH1, Q05CU4, Q05CV5, Q05D23, Q05DB2, Q05DL5, Q08E86, Q08G24, Q0D2I0, Q0EAF5, Q0GK43, Q0GLB7, Q0GLB9, Q0GN75, Q0IJ44, Q0IJ49, Q0P513, Q0P514, Q0P5T2, Q0P631, Q0P682, Q0VGD7, Q0Z7S6, Q0ZFD6, Q0ZFE3, Q14440, Q14632, Q14877, Q14DL9, Q15BH2, Q16089, Q16343, Q17R51, Q17R54, Q17RA0, Q1JUL4
Q1ZYL4, Q29VG3, Q2HIY3, Q2HXI4, Q2M1I4, Q2M1J6, Q2MD59, Q2MKA6, Q2NLD0, Q2T9H3, Q2TNI1, Q2YD84, Q2YDA1, Q305V2, Q31604, Q31611, Q32MC1, Q32MC3, Q32MQ2, Q32NC3, Q32ND0, Q32NF0, Q38L15, Q38L21, Q38Q88, Q38Q91, Q3KPI9, Q3LIA3, Q3ZCU6, Q496M4, Q49A56, Q49A63, Q49AC8, Q49AJ5, Q49AK4, Q49AT3, Q4ACW9, Q4ACX1, Q4F7X0, Q4FD32, Q4G0E8, Q4G0R4, Q4G138, Q4G146, Q4G155, Q4JIV9, Q4JIW0, Q4KMG6, Q4KMT7, Q4KMX1
Q4KMX3, Q4KN30, Q4LE27, Q4LE35, Q4LE53, Q4LE63, Q4LE65, Q4QQH3, Q4VAM4, Q4VAM6, Q4VAN2, Q4VAQ3, Q4VB86, Q4VBN9, Q4VXL4, Q4VXL8, Q4W5J1, Q4ZG40, Q504R6, Q504U8, Q53EM9, Q53EP4, Q53ES0, Q53ES7, Q53ET5, Q53F23, Q53F53, Q53F96, Q53FB5, Q53FL1, Q53FP9, Q53FV0, Q53FW8, Q53G02, Q53H15, Q53HB6, Q53HF9, Q53PC4, Q53QL8, Q53QY6, Q53SH4, Q53T76, Q53TN2, Q53X12, Q53X57, Q53X90, Q53X94, Q53XJ5, Q53XK0, Q53XM7